Reaction: ent-cassa-12,15-diene = ent-cassa-12,15-diene-3alpha-ol
Not balanced or not checked.

The same reaction in each source database:
- ModelSEED: ent-cassa-12,15-diene = ent-cassa-12,15-diene-3alpha-ol

Names: RXN4KF-314.c

Source identifiers: ModelSEED rxn28863
MetaNetX MNXR178580
